Complement Factor D as a Strategic Target for Regulating the Alternative Complement Pathway
Complement Factor D as a Strategic Target for Regulating the Alternative Complement Pathway. Jonathan Barratt, et al. Front Immunol. 2021;12:712572. PMC8458797, F2

The alternative complement pathway in health and disease. Factor D and the alternative complement pathway have been implicated in both healthy states and disease states. Under normal conditions, the pathway helps to protect against invading pathogens and maintain homeostasis and health of various tissues and organs. However, upon dysregulation, the alternative complement pathway can contribute to the pathogenesis of various diseases throughout the body. Although these diseases can affect specific organs or tissues (as indicated in the figure), many of them are also characterized by systemic complications and widespread inflammation. aHUS, atypical hemolytic uremic syndrome; ANCA-AV, anti-neutrophil cytoplasmic antibody–associated vasculitis; COVID-19, coronavirus disease 2019; C3G, complement 3 glomerulopathy; PNH, paroxysmal nocturnal hemoglobinuria.

Candidate Homo sapiens genes, from OCR of the figure and alias matching: SERPINA3, ACTG1, ACTG2, FHL5, ACOT7, ACTBL2, POTEKP, POTEM, RAPGEF1, CD79A
